Compound: Cyanotriphenylborate
KEGG compound C13721

[Properties]
  Formula: C19H15BN. Na
  Exact mass: 291.1195
  Mol weight: 291.1299

[Cross-references]
  CAS: 14568-16-2
  PubChem: 586310
  ChEBI: 34659
